Curated chemical-gene interactions, Comparative Toxicogenomics Database (part 5 of 10)
Organism: Danio rerio

- the compound inhibits the reaction [RX3 gene mutant form affects the expression of IMMP2L mRNA] (PMID 27941970)
- the compound inhibits the reaction [RX3 gene mutant form affects the expression of IMPDH2 mRNA] (PMID 27941970)
- the compound inhibits the reaction [RX3 gene mutant form affects the expression of INO80B mRNA] (PMID 27941970)
- the compound inhibits the reaction [RX3 gene mutant form affects the expression of INPP4B mRNA] (PMID 27941970)
- the compound inhibits the reaction [RX3 gene mutant form affects the expression of INSIG1 mRNA] (PMID 27941970)
- the compound inhibits the reaction [RX3 gene mutant form affects the expression of INTS10 mRNA] (PMID 27941970)
- the compound inhibits the reaction [RX3 gene mutant form affects the expression of INTS6L mRNA] (PMID 27941970)
- the compound inhibits the reaction [RX3 gene mutant form affects the expression of IPO4 mRNA] (PMID 27941970)
- the compound inhibits the reaction [RX3 gene mutant form affects the expression of IRF8 mRNA] (PMID 27941970)
- the compound inhibits the reaction [RX3 gene mutant form affects the expression of IRX5A mRNA] (PMID 27941970)
- the compound inhibits the reaction [RX3 gene mutant form affects the expression of ISCA1 mRNA] (PMID 27941970)
- the compound inhibits the reaction [RX3 gene mutant form affects the expression of ISG20 mRNA] (PMID 27941970)
- the compound inhibits the reaction [RX3 gene mutant form affects the expression of ISOC2 mRNA] (PMID 27941970)
- the compound inhibits the reaction [RX3 gene mutant form affects the expression of ITGA3B mRNA] (PMID 27941970)
- the compound inhibits the reaction [RX3 gene mutant form affects the expression of ITGAE.1 mRNA] (PMID 27941970)
- the compound inhibits the reaction [RX3 gene mutant form affects the expression of ITGAV mRNA] (PMID 27941970)
- the compound inhibits the reaction [RX3 gene mutant form affects the expression of ITGB6 mRNA] (PMID 27941970)
- the compound inhibits the reaction [RX3 gene mutant form affects the expression of ITM2CA mRNA] (PMID 27941970)
- the compound inhibits the reaction [RX3 gene mutant form affects the expression of ITPKCB mRNA] (PMID 27941970)
- the compound inhibits the reaction [RX3 gene mutant form affects the expression of ITPR1A mRNA] (PMID 27941970)
- the compound inhibits the reaction [RX3 gene mutant form affects the expression of ITPRID2 mRNA] (PMID 27941970)
- the compound inhibits the reaction [RX3 gene mutant form affects the expression of IVNS1ABPA mRNA] (PMID 27941970)
- the compound inhibits the reaction [RX3 gene mutant form affects the expression of JAG2B mRNA] (PMID 27941970)
- the compound inhibits the reaction [RX3 gene mutant form affects the expression of JAGN1B mRNA] (PMID 27941970)
- the compound inhibits the reaction [RX3 gene mutant form affects the expression of JARID2A mRNA] (PMID 27941970)
- the compound inhibits the reaction [RX3 gene mutant form affects the expression of JKAMP mRNA] (PMID 27941970)
- the compound inhibits the reaction [RX3 gene mutant form affects the expression of JMJD7 mRNA] (PMID 27941970)
- the compound inhibits the reaction [RX3 gene mutant form affects the expression of JTB mRNA] (PMID 27941970)
- the compound inhibits the reaction [RX3 gene mutant form affects the expression of KAT14 mRNA] (PMID 27941970)
- the compound inhibits the reaction [RX3 gene mutant form affects the expression of KAT2B mRNA] (PMID 27941970)
- the compound inhibits the reaction [RX3 gene mutant form affects the expression of KCNA7 mRNA] (PMID 27941970)
- the compound inhibits the reaction [RX3 gene mutant form affects the expression of KCNC3A mRNA] (PMID 27941970)
- the compound inhibits the reaction [RX3 gene mutant form affects the expression of KCNH4B mRNA] (PMID 27941970)
- the compound inhibits the reaction [RX3 gene mutant form affects the expression of KCNH7 mRNA] (PMID 27941970)
- the compound inhibits the reaction [RX3 gene mutant form affects the expression of KCNJ12B mRNA] (PMID 27941970)
- the compound inhibits the reaction [RX3 gene mutant form affects the expression of KCNJ13 mRNA] (PMID 27941970)
- the compound inhibits the reaction [RX3 gene mutant form affects the expression of KCTD12.1 mRNA] (PMID 27941970)
- the compound inhibits the reaction [RX3 gene mutant form affects the expression of KCTD17 mRNA] (PMID 27941970)
- the compound inhibits the reaction [RX3 gene mutant form affects the expression of KCTD9B mRNA] (PMID 27941970)
- the compound inhibits the reaction [RX3 gene mutant form affects the expression of KDELR2A mRNA] (PMID 27941970)
- the compound inhibits the reaction [RX3 gene mutant form affects the expression of KDELR2B mRNA] (PMID 27941970)
- the compound inhibits the reaction [RX3 gene mutant form affects the expression of KDF1A mRNA] (PMID 27941970)
- the compound inhibits the reaction [RX3 gene mutant form affects the expression of KDM2AB mRNA] (PMID 27941970)
- the compound inhibits the reaction [RX3 gene mutant form affects the expression of KDM2BB mRNA] (PMID 27941970)
- the compound inhibits the reaction [RX3 gene mutant form affects the expression of KDM5C mRNA] (PMID 27941970)
- the compound inhibits the reaction [RX3 gene mutant form affects the expression of KDM6BA mRNA] (PMID 27941970)
- the compound inhibits the reaction [RX3 gene mutant form affects the expression of KDM6BB mRNA] (PMID 27941970)
- the compound inhibits the reaction [RX3 gene mutant form affects the expression of KEAP1A mRNA] (PMID 27941970)
- the compound inhibits the reaction [RX3 gene mutant form affects the expression of KHDRBS1A mRNA] (PMID 27941970)
- the compound inhibits the reaction [RX3 gene mutant form affects the expression of KHDRBS3 mRNA] (PMID 27941970)
- the compound inhibits the reaction [RX3 gene mutant form affects the expression of KIDINS220A mRNA] (PMID 27941970)
- the compound inhibits the reaction [RX3 gene mutant form affects the expression of KIF13A mRNA] (PMID 27941970)
- the compound inhibits the reaction [RX3 gene mutant form affects the expression of KIF13BA mRNA] (PMID 27941970)
- the compound inhibits the reaction [RX3 gene mutant form affects the expression of KIF16BA mRNA] (PMID 27941970)
- the compound inhibits the reaction [RX3 gene mutant form affects the expression of KIF16BB mRNA] (PMID 27941970)
- the compound inhibits the reaction [RX3 gene mutant form affects the expression of KIF20A mRNA] (PMID 27941970)
- the compound inhibits the reaction [RX3 gene mutant form affects the expression of KIF20BB mRNA] (PMID 27941970)
- the compound inhibits the reaction [RX3 gene mutant form affects the expression of KIF21A mRNA] (PMID 27941970)
- the compound inhibits the reaction [RX3 gene mutant form affects the expression of KIF26BA mRNA] (PMID 27941970)
- the compound inhibits the reaction [RX3 gene mutant form affects the expression of KIF2A mRNA] (PMID 27941970)
- the compound inhibits the reaction [RX3 gene mutant form affects the expression of KIF7 mRNA] (PMID 27941970)
- the compound inhibits the reaction [RX3 gene mutant form affects the expression of KIFAP3A mRNA] (PMID 27941970)
- the compound inhibits the reaction [RX3 gene mutant form affects the expression of KIFC3 mRNA] (PMID 27941970)
- the compound inhibits the reaction [RX3 gene mutant form affects the expression of KIN mRNA] (PMID 27941970)
- the compound inhibits the reaction [RX3 gene mutant form affects the expression of KLC2 mRNA] (PMID 27941970)
- the compound inhibits the reaction [RX3 gene mutant form affects the expression of KLF12A mRNA] (PMID 27941970)
- the compound inhibits the reaction [RX3 gene mutant form affects the expression of KLF13 mRNA] (PMID 27941970)
- the compound inhibits the reaction [RX3 gene mutant form affects the expression of KLF17 mRNA] (PMID 27941970)
- the compound inhibits the reaction [RX3 gene mutant form affects the expression of KLF3 mRNA] (PMID 27941970)
- the compound inhibits the reaction [RX3 gene mutant form affects the expression of KLHL11 mRNA] (PMID 27941970)
- the compound inhibits the reaction [RX3 gene mutant form affects the expression of KLHL24A mRNA] (PMID 27941970)
- the compound inhibits the reaction [RX3 gene mutant form affects the expression of KLHL24B mRNA] (PMID 27941970)
- the compound inhibits the reaction [RX3 gene mutant form affects the expression of KLHL32 mRNA] (PMID 27941970)
- the compound inhibits the reaction [RX3 gene mutant form affects the expression of KLHL4 mRNA] (PMID 27941970)
- the compound inhibits the reaction [RX3 gene mutant form affects the expression of KLHL41B mRNA] (PMID 27941970)
- the compound inhibits the reaction [RX3 gene mutant form affects the expression of KMT2CB mRNA] (PMID 27941970)
- the compound inhibits the reaction [RX3 gene mutant form affects the expression of KMT2D mRNA] (PMID 27941970)
- the compound inhibits the reaction [RX3 gene mutant form affects the expression of KNOP1 mRNA] (PMID 27941970)
- the compound inhibits the reaction [RX3 gene mutant form affects the expression of KPNA5 mRNA] (PMID 27941970)
- the compound inhibits the reaction [RX3 gene mutant form affects the expression of KPNA6 mRNA] (PMID 27941970)
- the compound inhibits the reaction [RX3 gene mutant form affects the expression of KRCP mRNA] (PMID 27941970)
- the compound inhibits the reaction [RX3 gene mutant form affects the expression of KRT1-19D mRNA] (PMID 27941970)
- the compound inhibits the reaction [RX3 gene mutant form affects the expression of KRT1-19E mRNA] (PMID 27941970)
- the compound inhibits the reaction [RX3 gene mutant form affects the expression of KRT17 mRNA] (PMID 27941970)
- the compound inhibits the reaction [RX3 gene mutant form affects the expression of KRT1-C5 mRNA] (PMID 27941970)
- the compound inhibits the reaction [RX3 gene mutant form affects the expression of KRT5 mRNA] (PMID 27941970)
- the compound inhibits the reaction [RX3 gene mutant form affects the expression of KRT73 mRNA] (PMID 27941970)
- the compound inhibits the reaction [RX3 gene mutant form affects the expression of KRT94 mRNA] (PMID 27941970)
- the compound inhibits the reaction [RX3 gene mutant form affects the expression of KRT97 mRNA] (PMID 27941970)
- the compound inhibits the reaction [RX3 gene mutant form affects the expression of KSR1B mRNA] (PMID 27941970)
- the compound inhibits the reaction [RX3 gene mutant form affects the expression of LAMA3 mRNA] (PMID 27941970)
- the compound inhibits the reaction [RX3 gene mutant form affects the expression of LAMB2L mRNA] (PMID 27941970)
- the compound inhibits the reaction [RX3 gene mutant form affects the expression of LARGE2 mRNA] (PMID 27941970)
- the compound inhibits the reaction [RX3 gene mutant form affects the expression of LARP1B mRNA] (PMID 27941970)
- the compound inhibits the reaction [RX3 gene mutant form affects the expression of LBX2 mRNA] (PMID 27941970)
- the compound inhibits the reaction [RX3 gene mutant form affects the expression of LCAT mRNA] (PMID 27941970)
- the compound inhibits the reaction [RX3 gene mutant form affects the expression of LCMT1 mRNA] (PMID 27941970)
- the compound inhibits the reaction [RX3 gene mutant form affects the expression of LCT mRNA] (PMID 27941970)
- the compound inhibits the reaction [RX3 gene mutant form affects the expression of LDAH mRNA] (PMID 27941970)
- the compound inhibits the reaction [RX3 gene mutant form affects the expression of LDB1A mRNA] (PMID 27941970)
- the compound inhibits the reaction [RX3 gene mutant form affects the expression of LDHA mRNA] (PMID 27941970)
- the compound inhibits the reaction [RX3 gene mutant form affects the expression of LDHD mRNA] (PMID 27941970)
- the compound inhibits the reaction [RX3 gene mutant form affects the expression of LDLRAD4 mRNA] (PMID 27941970)
- Alendronate inhibits the reaction [the compound results in decreased expression of LEF1 mRNA] (PMID 38442791)
- the compound inhibits the reaction [RX3 gene mutant form affects the expression of LEF1 mRNA] (PMID 27941970)
- pinoresinol diglucoside inhibits the reaction [the compound results in decreased expression of LEF1 mRNA] (PMID 38442791)
- the compound inhibits the reaction [RX3 gene mutant form affects the expression of LEMD3 mRNA] (PMID 27941970)
- the compound inhibits the reaction [RX3 gene mutant form affects the expression of LETMD1 mRNA] (PMID 27941970)
- the compound inhibits the reaction [RX3 gene mutant form affects the expression of LGALS1L1 mRNA] (PMID 27941970)
- the compound inhibits the reaction [RX3 gene mutant form affects the expression of LGALS2B mRNA] (PMID 27941970)
- the compound inhibits the reaction [RX3 gene mutant form affects the expression of LGALS3B mRNA] (PMID 27941970)
- the compound inhibits the reaction [RX3 gene mutant form affects the expression of LGMN mRNA] (PMID 27941970)
- the compound inhibits the reaction [RX3 gene mutant form affects the expression of LHFPL3 mRNA] (PMID 27941970)
- the compound inhibits the reaction [RX3 gene mutant form affects the expression of LHX1A mRNA] (PMID 27941970)
- the compound inhibits the reaction [RX3 gene mutant form affects the expression of LHX6 mRNA] (PMID 27941970)
- the compound inhibits the reaction [RX3 gene mutant form affects the expression of LIMCH1A mRNA] (PMID 27941970)
- the compound inhibits the reaction [RX3 gene mutant form affects the expression of LINGO1B mRNA] (PMID 27941970)
- the compound inhibits the reaction [RX3 gene mutant form affects the expression of LIPEB mRNA] (PMID 27941970)
- the compound inhibits the reaction [RX3 gene mutant form affects the expression of LIPG mRNA] (PMID 27941970)
- the compound inhibits the reaction [RX3 gene mutant form affects the expression of LLGL2 mRNA] (PMID 27941970)
- the compound inhibits the reaction [RX3 gene mutant form affects the expression of LLPH mRNA] (PMID 27941970)
- the compound inhibits the reaction [RX3 gene mutant form affects the expression of LMAN1 mRNA] (PMID 27941970)
- the compound inhibits the reaction [RX3 gene mutant form affects the expression of LMBR1 mRNA] (PMID 27941970)
- the compound inhibits the reaction [RX3 gene mutant form affects the expression of LMBR1L mRNA] (PMID 27941970)
- the compound inhibits the reaction [RX3 gene mutant form affects the expression of LMBRD2A mRNA] (PMID 27941970)
- the compound inhibits the reaction [RX3 gene mutant form affects the expression of LMF2A mRNA] (PMID 27941970)
- the compound inhibits the reaction [RX3 gene mutant form affects the expression of LMO3 mRNA] (PMID 27941970)
- the compound inhibits the reaction [RX3 gene mutant form affects the expression of LONP1 mRNA] (PMID 27941970)
- the compound inhibits the reaction [RX3 gene mutant form affects the expression of LOXL3B mRNA] (PMID 27941970)
- the compound inhibits the reaction [RX3 gene mutant form affects the expression of LPCAT4 mRNA] (PMID 27941970)
- the compound inhibits the reaction [RX3 gene mutant form affects the expression of LPGAT1 mRNA] (PMID 27941970)
- the compound inhibits the reaction [RX3 gene mutant form affects the expression of LPL mRNA] (PMID 27941970)
- the compound inhibits the reaction [RX3 gene mutant form affects the expression of LRATB.1 mRNA] (PMID 27941970)
- the compound inhibits the reaction [RX3 gene mutant form affects the expression of LRATD2 mRNA] (PMID 27941970)
- the compound inhibits the reaction [RX3 gene mutant form affects the expression of LRP10 mRNA] (PMID 27941970)
- the compound inhibits the reaction [RX3 gene mutant form affects the expression of LRRC17 mRNA] (PMID 27941970)
- the compound inhibits the reaction [RX3 gene mutant form affects the expression of LRRC20 mRNA] (PMID 27941970)
- the compound inhibits the reaction [RX3 gene mutant form affects the expression of LRRC39 mRNA] (PMID 27941970)
- the compound inhibits the reaction [RX3 gene mutant form affects the expression of LRRC4BB mRNA] (PMID 27941970)
- the compound inhibits the reaction [RX3 gene mutant form affects the expression of LRRK2 mRNA] (PMID 27941970)
- the compound inhibits the reaction [RX3 gene mutant form affects the expression of LSM12B mRNA] (PMID 27941970)
- the compound inhibits the reaction [RX3 gene mutant form affects the expression of LSM7 mRNA] (PMID 27941970)
- the compound inhibits the reaction [RX3 gene mutant form affects the expression of LSS mRNA] (PMID 27941970)
- the compound inhibits the reaction [RX3 gene mutant form affects the expression of LTA4H mRNA] (PMID 27941970)
- the compound inhibits the reaction [RX3 gene mutant form affects the expression of LTV1 mRNA] (PMID 27941970)
- the compound inhibits the reaction [RX3 gene mutant form affects the expression of LUM mRNA] (PMID 27941970)
- the compound inhibits the reaction [RX3 gene mutant form affects the expression of LYAR mRNA] (PMID 27941970)
- the compound inhibits the reaction [RX3 gene mutant form affects the expression of LYGL1 mRNA] (PMID 27941970)
- the compound inhibits the reaction [RX3 gene mutant form affects the expression of LYVE1A mRNA] (PMID 27941970)
- the compound inhibits the reaction [RX3 gene mutant form affects the expression of MACC1 mRNA] (PMID 27941970)
- the compound inhibits the reaction [RX3 gene mutant form affects the expression of MACF1A mRNA] (PMID 27941970)
- the compound inhibits the reaction [RX3 gene mutant form affects the expression of MACO1A mRNA] (PMID 27941970)
- the compound inhibits the reaction [RX3 gene mutant form affects the expression of MAD2L1 mRNA] (PMID 27941970)
- the compound inhibits the reaction [RX3 gene mutant form affects the expression of MAFAA mRNA] (PMID 27941970)
- the compound inhibits the reaction [RX3 gene mutant form affects the expression of MAG mRNA] (PMID 27941970)
- the compound inhibits the reaction [RX3 gene mutant form affects the expression of MAGT1 mRNA] (PMID 27941970)
- the compound inhibits the reaction [RX3 gene mutant form affects the expression of MAIP1 mRNA] (PMID 27941970)
- the compound inhibits the reaction [RX3 gene mutant form affects the expression of MAK16 mRNA] (PMID 27941970)
- the compound inhibits the reaction [RX3 gene mutant form affects the expression of MAL mRNA] (PMID 27941970)
- the compound inhibits the reaction [RX3 gene mutant form affects the expression of MALT2 mRNA] (PMID 27941970)
- the compound inhibits the reaction [RX3 gene mutant form affects the expression of MAN1A1 mRNA] (PMID 27941970)
- the compound inhibits the reaction [RX3 gene mutant form affects the expression of MAN1B1B mRNA] (PMID 27941970)
- the compound inhibits the reaction [RX3 gene mutant form affects the expression of MAN2A1 mRNA] (PMID 27941970)
- the compound inhibits the reaction [RX3 gene mutant form affects the expression of MAN2A2 mRNA] (PMID 27941970)
- the compound inhibits the reaction [RX3 gene mutant form affects the expression of MANF mRNA] (PMID 27941970)
- the compound inhibits the reaction [RX3 gene mutant form affects the expression of MAO mRNA] (PMID 27941970)
- the compound inhibits the reaction [RX3 gene mutant form affects the expression of MAP2 mRNA] (PMID 27941970)
- the compound inhibits the reaction [RX3 gene mutant form affects the expression of MAP3K1 mRNA] (PMID 27941970)
- the compound inhibits the reaction [RX3 gene mutant form affects the expression of MAP3K5 mRNA] (PMID 27941970)
- the compound inhibits the reaction [RX3 gene mutant form affects the expression of MAP4K6 mRNA] (PMID 27941970)
- the compound inhibits the reaction [RX3 gene mutant form affects the expression of MAPK14B mRNA] (PMID 27941970)
- the compound inhibits the reaction [RX3 gene mutant form affects the expression of MAPK8IP3 mRNA] (PMID 27941970)
- the compound inhibits the reaction [RX3 gene mutant form affects the expression of MAPKAPK3 mRNA] (PMID 27941970)
- the compound inhibits the reaction [RX3 gene mutant form affects the expression of MARCKSA mRNA] (PMID 27941970)
- the compound inhibits the reaction [RX3 gene mutant form affects the expression of MARK2A mRNA] (PMID 27941970)
- the compound inhibits the reaction [RX3 gene mutant form affects the expression of MARK3B mRNA] (PMID 27941970)
- the compound inhibits the reaction [RX3 gene mutant form affects the expression of MASP1 mRNA] (PMID 27941970)
- the compound inhibits the reaction [RX3 gene mutant form affects the expression of MAST3 mRNA] (PMID 27941970)
- the compound inhibits the reaction [RX3 gene mutant form affects the expression of MAT1A mRNA] (PMID 27941970)
- the compound inhibits the reaction [RX3 gene mutant form affects the expression of MAT2AA mRNA] (PMID 27941970)
- the compound inhibits the reaction [RX3 gene mutant form affects the expression of MAT2AL mRNA] (PMID 27941970)
- the compound inhibits the reaction [RX3 gene mutant form affects the expression of MATN3B mRNA] (PMID 27941970)
- the compound inhibits the reaction [RX3 gene mutant form affects the expression of MAVS mRNA] (PMID 27941970)
- the compound inhibits the reaction [RX3 gene mutant form affects the expression of MAX mRNA] (PMID 27941970)
- the compound inhibits the reaction [RX3 gene mutant form affects the expression of MB21D2 mRNA] (PMID 27941970)
- the compound inhibits the reaction [RX3 gene mutant form affects the expression of MBD3B mRNA] (PMID 27941970)
- the compound inhibits the reaction [RX3 gene mutant form affects the expression of MBTD1 mRNA] (PMID 27941970)
- the compound inhibits the reaction [RX3 gene mutant form affects the expression of MBTPS2 mRNA] (PMID 27941970)
- the compound inhibits the reaction [RX3 gene mutant form affects the expression of MCCC1 mRNA] (PMID 27941970)
- the compound inhibits the reaction [RX3 gene mutant form affects the expression of MCCC2 mRNA] (PMID 27941970)
- the compound inhibits the reaction [RX3 gene mutant form affects the expression of MCF2LA mRNA] (PMID 27941970)
- the compound inhibits the reaction [RX3 gene mutant form affects the expression of MCL1B mRNA] (PMID 27941970)
- the compound inhibits the reaction [RX3 gene mutant form affects the expression of MCM3AP mRNA] (PMID 27941970)
- the compound inhibits the reaction [RX3 gene mutant form affects the expression of MCMBP mRNA] (PMID 27941970)
- the compound inhibits the reaction [RX3 gene mutant form affects the expression of MCOLN1B mRNA] (PMID 27941970)
- the compound inhibits the reaction [RX3 gene mutant form affects the expression of MCTP1A mRNA] (PMID 27941970)
- the compound inhibits the reaction [RX3 gene mutant form affects the expression of MDH1AA mRNA] (PMID 27941970)
- the compound inhibits the reaction [RX3 gene mutant form affects the expression of MED20 mRNA] (PMID 27941970)
- the compound inhibits the reaction [RX3 gene mutant form affects the expression of MED22 mRNA] (PMID 27941970)
- the compound inhibits the reaction [RX3 gene mutant form affects the expression of MEIS2B mRNA] (PMID 27941970)
- the compound inhibits the reaction [RX3 gene mutant form affects the expression of MEPCE mRNA] (PMID 27941970)
- the compound inhibits the reaction [RX3 gene mutant form affects the expression of MERTKA mRNA] (PMID 27941970)
- the compound inhibits the reaction [RX3 gene mutant form affects the expression of METTL13 mRNA] (PMID 27941970)
- the compound inhibits the reaction [RX3 gene mutant form affects the expression of METTL16 mRNA] (PMID 27941970)
- the compound inhibits the reaction [RX3 gene mutant form affects the expression of METTL18 mRNA] (PMID 27941970)
- the compound inhibits the reaction [RX3 gene mutant form affects the expression of METTL9 mRNA] (PMID 27941970)
- the compound inhibits the reaction [RX3 gene mutant form affects the expression of MFAP2 mRNA] (PMID 27941970)
- the compound inhibits the reaction [RX3 gene mutant form affects the expression of MFGE8A mRNA] (PMID 27941970)
- the compound inhibits the reaction [RX3 gene mutant form affects the expression of MFN2 mRNA] (PMID 27941970)
- the compound inhibits the reaction [RX3 gene mutant form affects the expression of MFSD12A mRNA] (PMID 27941970)
- the compound inhibits the reaction [RX3 gene mutant form affects the expression of MGST1.2 mRNA] (PMID 27941970)
- the compound inhibits the reaction [RX3 gene mutant form affects the expression of MGST2 mRNA] (PMID 27941970)
- the compound inhibits the reaction [RX3 gene mutant form affects the expression of MGST3B mRNA] (PMID 27941970)
- the compound inhibits the reaction [RX3 gene mutant form affects the expression of MHC1ZBA mRNA] (PMID 27941970)
- the compound inhibits the reaction [RX3 gene mutant form affects the expression of MIA2 mRNA] (PMID 27941970)
- the compound inhibits the reaction [RX3 gene mutant form affects the expression of MIA3 mRNA] (PMID 27941970)
- the compound inhibits the reaction [RX3 gene mutant form affects the expression of MICAL3B mRNA] (PMID 27941970)
- the compound inhibits the reaction [RX3 gene mutant form affects the expression of MICALL2B mRNA] (PMID 27941970)
- the compound inhibits the reaction [RX3 gene mutant form affects the expression of MID1IP1A mRNA] (PMID 27941970)
- the compound inhibits the reaction [RX3 gene mutant form affects the expression of MIDEASB mRNA] (PMID 27941970)
- the compound inhibits the reaction [RX3 gene mutant form affects the expression of MIF mRNA] (PMID 27941970)
- the compound inhibits the reaction [RX3 gene mutant form affects the expression of MIGA1 mRNA] (PMID 27941970)
- the compound inhibits the reaction [RX3 gene mutant form affects the expression of MIX23 mRNA] (PMID 27941970)
- the compound inhibits the reaction [RX3 gene mutant form affects the expression of MKLN1 mRNA] (PMID 27941970)
- the compound inhibits the reaction [RX3 gene mutant form affects the expression of MKS1 mRNA] (PMID 27941970)
- the compound inhibits the reaction [RX3 gene mutant form affects the expression of MLC1 mRNA] (PMID 27941970)
- the compound inhibits the reaction [RX3 gene mutant form affects the expression of MLEC mRNA] (PMID 27941970)
- the compound inhibits the reaction [RX3 gene mutant form affects the expression of MLPHA mRNA] (PMID 27941970)
- the compound inhibits the reaction [RX3 gene mutant form affects the expression of MLPHB mRNA] (PMID 27941970)
- the compound inhibits the reaction [RX3 gene mutant form affects the expression of MMADHC mRNA] (PMID 27941970)
- the compound inhibits the reaction [RX3 gene mutant form affects the expression of MMP14A mRNA] (PMID 27941970)
- Mifepristone inhibits the reaction [the compound results in increased activity of MMP2 protein] (PMID 18281261)
- Mifepristone inhibits the reaction [the compound results in increased expression of MMP2 mRNA] (PMID 18281261)
- the compound inhibits the reaction [RX3 gene mutant form affects the expression of MMP30 mRNA] (PMID 27941970)
- Mifepristone inhibits the reaction [the compound results in increased activity of MMP9 protein] (PMID 18281261)
- Mifepristone inhibits the reaction [the compound results in increased expression of MMP9 mRNA] (PMID 18281261)
- the compound inhibits the reaction [RX3 gene mutant form affects the expression of MMS22L mRNA] (PMID 27941970)
- the compound inhibits the reaction [RX3 gene mutant form affects the expression of MOGAT3A mRNA] (PMID 27941970)
- the compound inhibits the reaction [RX3 gene mutant form affects the expression of MON1BB mRNA] (PMID 27941970)
- the compound inhibits the reaction [RX3 gene mutant form affects the expression of MORF4L1 mRNA] (PMID 27941970)
- the compound inhibits the reaction [RX3 gene mutant form affects the expression of MOV10A mRNA] (PMID 27941970)
- the compound inhibits the reaction [RX3 gene mutant form affects the expression of MPC1 mRNA] (PMID 27941970)
- the compound inhibits the reaction [RX3 gene mutant form affects the expression of MPDU1B mRNA] (PMID 27941970)
- the compound inhibits the reaction [RX3 gene mutant form affects the expression of MPHOSPH10 mRNA] (PMID 27941970)
- the compound inhibits the reaction [RX3 gene mutant form affects the expression of MPND mRNA] (PMID 27941970)
- the compound inhibits the reaction [RX3 gene mutant form affects the expression of MPV17 mRNA] (PMID 27941970)
- the compound inhibits the reaction [RX3 gene mutant form affects the expression of MPV17L2 mRNA] (PMID 27941970)
- the compound inhibits the reaction [RX3 gene mutant form affects the expression of MRM3B mRNA] (PMID 27941970)
- the compound inhibits the reaction [RX3 gene mutant form affects the expression of MRPL1 mRNA] (PMID 27941970)
- the compound inhibits the reaction [RX3 gene mutant form affects the expression of MRPL16 mRNA] (PMID 27941970)
- the compound inhibits the reaction [RX3 gene mutant form affects the expression of MRPL18 mRNA] (PMID 27941970)
- the compound inhibits the reaction [RX3 gene mutant form affects the expression of MRPL23 mRNA] (PMID 27941970)
- the compound inhibits the reaction [RX3 gene mutant form affects the expression of MRPL24 mRNA] (PMID 27941970)
- the compound inhibits the reaction [RX3 gene mutant form affects the expression of MRPL34 mRNA] (PMID 27941970)
- the compound inhibits the reaction [RX3 gene mutant form affects the expression of MRPL40 mRNA] (PMID 27941970)
- the compound inhibits the reaction [RX3 gene mutant form affects the expression of MRPL43 mRNA] (PMID 27941970)
- the compound inhibits the reaction [RX3 gene mutant form affects the expression of MRPL48 mRNA] (PMID 27941970)

Compound: Dexamethasone (MeSH D003907)
